Drug: Selinexor (USAN/INN)
KEGG drug D11222
Also called: Xpovio (TN)

Properties:
- Formula: C17H11F6N7O
- Exact mass: 443.0929
- Mol weight: 443.31

Efficacy:
- Antineoplastic, Nuclear export inhibitor

Diseases:
- Multiple myeloma

Targets:
- XPO1

Pathways of the targets:
- Nucleocytoplasmic transport (hsa03013)

Metabolism:
- Enzyme: CYP3A4, UGT, GST [K00799]

Class:
- Metabolizing enzyme substrate
- DG01633  CYP3A/CYP3A4 substrate
- DG02913  CYP3A4 substrate
- DG02924  UGT substrate
- Transporter substrate
- DG03065  GST substrate

Classification:
- Anatomical Therapeutic Chemical (ATC) classification > L ANTINEOPLASTIC AND IMMUNOMODULATING AGENTS > L01 ANTINEOPLASTIC AGENTS > L01X OTHER ANTINEOPLASTIC AGENTS > L01XX Other antineoplastic agents > L01XX66 Selinexor
- USP drug classification > Antineoplastics > Molecular Target Inhibitors > Nuclear Export Inhibitors > Selinexor
- Drug groups > Metabolizing enzyme substrate > DG01633  CYP3A/CYP3A4 substrate > DG02913  CYP3A4 substrate
- Drug groups > Metabolizing enzyme substrate > DG02924  UGT substrate
- Drug groups > Transporter substrate > DG03065  GST substrate
- Target-based classification of drugs > Transporters > Other transporters > Channels and pores (TC:1) > XPO1
- New drug approvals in the USA [br08319.html] > New molecular entities and new therapeutic biological products
- New drug approvals in Europe [br08329.html] > European public assessment reports (EPAR) authorised medicine
- New drug approvals in the USA, Europe and Japan [br08328.html] > Approval dates by FDA, EMA and PMDA
- Drug metabolizing enzymes and transporters [br08309.html] > Drug metabolizing enzymes

Comment:
- Treatment of cancer
- ATC code: L01XX66
- Product: D11222<US>

Cross-references:
- CAS: 1393477-72-9
- PubChem: 384585200
